Organism: Oryza sativa
Source: GreenCells
Tissue: leaf

Markers from single-cell data (lncRNA) (71):
- XLOC_002350
- OSAT_LNC001465
- XLOC_000246
- OSAT_LNC001628
- OSAT_LNC000862
- XLOC_000658
- XLOC_000843
- XLOC_000829
- OSAT_LNC000264
- OSAT_LNC000993
- LOC_Os04r24515
- OSAT_LNC001578
- OSAT_LNC001233
- OSAT_LNC000659
- XLOC_001309
- OSAT_LNC001135
- XLOC_000995
- OSAT_LNC001662
- OSAT_LNC001335
- OSAT_LNC000109
- OSAT_LNC001918
- OSAT_LNC001378
- OSAT_LNC000444
- XLOC_000001
- OSAT_LNC001516
- XLOC_001496
- OSAT_LNC001475
- OSAT_LNC001731
- XLOC_001613
- LOC_Os12r26473
- OSAT_LNC001419
- OSAT_LNC000524
- XLOC_000105
- XLOC_002196
- OSAT_LNC000789
- OSAT_LNC001858
- OSAT_LNC001342
- OSAT_LNC001212
- XLOC_000710
- OSAT_LNC000630
- OSAT_LNC000344
- XLOC_000058
- XLOC_000083
- OSAT_LNC000606
- OSAT_LNC000863
- OSAT_LNC000222
- XLOC_001217
- OSAT_LNC000124
- XLOC_000055
- OSAT_LNC000813
- OSAT_LNC001451
- XLOC_000818
- XLOC_001358
- OSAT_LNC000730
- OSAT_LNC001271
- OSAT_LNC000605
- XLOC_000853
- OSAT_LNC000625
- OSAT_LNC000262
- XLOC_002109
- OSAT_LNC000162
- OSAT_LNC001405
- OSAT_LNC000143
- OSAT_LNC000566
- XLOC_000875
- XLOC_001069
- OSAT_LNC001862
- OSAT_LNC000696
- OSAT_LNC000691
- XLOC_001440
- OSAT_LNC000991

Cell type: Mesophyll, leaf
